# Bex3
Organism: Mus musculus
Protein name: Protein BEX3

Ligands in cell-cell communication lists:
1. Bdnf (Neurotrophic factor BDNF precursor form): listed by CellTalkDB, OmniPath ligrecextra; stimulation; PMID 10764727, 7644540
2. Ngf (Beta-nerve growth factor): listed by OmniPath ligrecextra; PMID 32196115
3. Ntf4 (Neurotrophin-4): listed by OmniPath ligrecextra; stimulation; PMID 7679912